Pathway: dTTP biosynthesis
Organism: Human herpesvirus 8 type P (isolate GK18) (HHV-8) (Kaposi's sarcoma-associated herpesvirus)

Class: Pyrimidine metabolism

Member: Thymidylate synthase, gene 70, UniProt P90463, EC 2.1.1.45
  dUMP + (6R)-5,10-methylene-5,6,7,8-tetrahydrofolate = 7,8-dihydrofolate + dTMP [RHEA:12104]
